Organism: Vibrio cholerae serotype O1 (strain ATCC 39315 / El Tor Inaba N16961)

Member: Putative mannose-1-phosphate guanylyltransferase, gene rfbA (VC_0241), UniProt Q07024, EC 2.7.7.13
  alpha-D-mannose 1-phosphate + GTP + H(+) = GDP-alpha-D-mannose + diphosphate [RHEA:15229]
Member: Phosphomannomutase, gene rfbB (VC_0242), UniProt Q06951, EC 5.4.2.8
  alpha-D-mannose 1-phosphate = D-mannose 6-phosphate [RHEA:11140]
  Cofactors: Mg(2+)
  Location: Cell membrane

Pathway: LPS O-antigen biosynthesis (bacterial outer membrane biogenesis) in Vibrio cholerae serotype O1 (strain ATCC 39315 / El Tor Inaba N16961).
